MNXR122689: RXN-9187.c

Reaction: lacinilene C = 2,7-dihydroxycadalene
Not balanced or not checked.
Compounds:
- lacinilene C (MNXM18979; metacycM:CPD-9754), C15H18O3, charge 0, SMILES CC1=CC2=C(C=C1O)C(C)(O)C(=O)C=C2C(C)C
- 2,7-dihydroxycadalene (MNXM9781; metacycM:CPD-9752), C15H18O2, charge 0, SMILES CC1=CC2=C(C(C)C)C=C(O)C(C)=C2C=C1O

The same reaction in each source database:
- MetaCyc RXN-9187: 2,7-dihydroxycadalene => lacinilene C
- ModelSEED rxn25431 (RXN-9187.c): 2,7-dihydroxycadalene = lacinilene C
